Caption: Schematic diagram of regulation of TRP channels by phospholipids and lipid rafts. TRP channels can be modulated by various phospholipids, including arachidonic acid (AA) generated by PLA2, phosphatidylinositol 4,5-bisphosphate (PIP2), and lipids in the lipid rafts. AA can be metabolized through 3 enzymatic pathways: 1) the cyclooxygenase (COX) pathway produces prostaglandins; 2) the lipoxygenase (LOX) pathway yields monohydroxy compounds and leukotrienes; and 3) the cytochrome P-450 (CYP) epoxygenase pathway generates hydroxyleicosatetraenoic acids (HETES) and epoxyeicosatrienoic acids (EETs). PIP2 is a co-activator of many TRP channels. Diaglycerol (DAG) generated by hydrolyzing PIP2 via Gq-linked receptor stimulation activates TRPC3 and TRPC6. Lipid rafts are specific microdomains orchestrating various signaling pathways, including GPCR, ion channels, and caveolin-1 (endothelial cells), or caveolin-3 (myocytes). Caveolae are a special type of lipid raft. Lipid rafts are enriched with cholesterol and sphingolipids. Disruption of lipid rafts by depletion of cholesterol or knockdown of caveolin alters TRP channel function within the rafts. Modified from Yue et al. ().
Paper: Role of TRP channels in the cardiovascular system. Zhichao Yue, et al. Am J Physiol Heart Circ Physiol. 2015 Feb 1;308(3):H157-H182. PMC4312948, F3
Pathway figure: Regulation of TRP channels by phospholipids and lipid rafts
